CadN2
Organism: Drosophila melanogaster
Protein name: Putative neural-cadherin 2

Receptors in cell-cell communication lists:
CadN (Neural-cadherin): listed by FlyPhoneDB2; other; moderate rank; prediction
CadN2 (Putative neural-cadherin 2): listed by FlyPhoneDB2; other; high rank; annotation
Lar (Tyrosine-protein phosphatase Lar): listed by FlyPhoneDB2; other; moderate rank; prediction
Ptp10D (Tyrosine-protein phosphatase 10D): listed by FlyPhoneDB2; other; moderate rank; prediction
if (Integrin alpha-PS2): listed by FlyPhoneDB2; other; moderate rank; prediction
mew (Integrin alpha-PS1): listed by FlyPhoneDB2; other; moderate rank; prediction